8-Demethyltetracenomycin C (cpd09132) in ModelSEED biochemistry

formula C22H18O11, charge 0, mass 458.0; SMILES COC(=O)c1c(O)cc2cc3c(c(O)c2c1C)C(=O)[C@]1(O)C(=O)C=C(OC)[C@@H](O)[C@]1(O)C3=O; InChIKey DFURSAVCHZIKSU-STZQEDGTSA-N

Synonyms: methyl (6aR,7S,10aR)-3,6a,7,10a,12-pentahydroxy-8-methoxy-1-methyl-6,10,11-trioxo-6,6a,7,10,10a,11-hexahydrotetracene-2-carboxylate

KEGG C12379; MetaCyc CPD-16642; ChEBI 31144

Formed in:
- Tetracenomycin B3 => 8-Demethyltetracenomycin C (rxn04544)
- 2 NADPH + 2 O2 + 2 H+ + Tetracenomycin B2 => H2O + 2 NADP + 8-Demethyltetracenomycin C (rxn42166, EC 1.14.13.200)
Consumed in:
- 8-Demethyltetracenomycin C => Elloramycin A (rxn16197)
- dTDP-rhamnose + 8-Demethyltetracenomycin C => H+ + dTDP + 8-demethyl-8-alpha-L-rhamnosyl-tetracenomycin C (rxn42986, EC 2.4.1.331)